Pathway: pentose phosphate pathway
Organism: Mycobacterium ulcerans (strain Agy99)

Class: Carbohydrate degradation

Sub-pathway: D-glyceraldehyde 3-phosphate and beta-D-fructose 6-phosphate from D-ribose 5-phosphate and D-xylulose 5-phosphate (non-oxidative stage)
Step 2 of 3: Transaldolase, gene tal (MUL_1843), UniProt A0PPP5, EC 2.2.1.2
  D-sedoheptulose 7-phosphate + D-glyceraldehyde 3-phosphate = D-erythrose 4-phosphate + beta-D-fructose 6-phosphate [RHEA:17053]
  Location: Cytoplasm
  Function: Transaldolase involved in the non-oxidative phase in the pentose phosphate pathway. Catalyzes the reversible conversion of sedoheptulose-7-phosphate and D-glyceraldehyde 3-phosphate into erythrose-4-phosphate and beta-D-fructose 6-phosphate. Transaldolase is important for the balance of metabolites in the pentose-phosphate pathway.
  Evidence for the pathway: by sequence model
